Organism: Homo sapiens

Regulation collected from pathway and interaction resources:
1. Binding partners, no direction known: SFN [IntAct, SPIKE; PMID 15778465, 36931259]; YWHAB [DOMINO, HINT, HPRD, IntAct, SPIKE; PMID 15324660, 17353931, 24255178, 33961781, 35271311, 36931259, 17145710]; YWHAE [HINT, IntAct; PMID 33961781, 35271311, 36931259]; YWHAG [DOMINO, HINT, HPRD, IntAct, SPIKE; PMID 15324660, 17353931, 33961781, 35271311, 36931259, 17145710]; YWHAQ [HINT, IntAct, SPIKE; PMID 17353931, 33961781, 36931259, 17145710]; YWHAZ [HINT, HPRD, IntAct, SPIKE; PMID 17353931, 33961781, 35271311, 15324660, 17145710]

Intercellular roles and location: intracellular

Target: KIAA0930
Identifier: Q6ICG6
Protein name: Uncharacterized protein KIAA0930